Organism: Homo sapiens
Source: DisGeNet, disease

Members (6):
1. ALAD, HFE, MMP9, MT4, VDR, XRCC3

Category: Lead Poisoning